# Ras-related protein Rap-2a (gene RAP2A, UniProt P10114, HMDBP08163, locus 13q34); also called RbBP-30

Organism: Homo sapiens
EC: 3.6.5.2
Location: Cell membrane; Lipid-anchor; Cytoplasmic side (Potential)
General function: Involved in GTP binding
Domains: Ras (PF00071)

## Associated metabolites
Cyclic AMP; Guanosine triphosphate

## Gene Ontology
Component: cell part; intracellular; membrane
Function: gtpase activity; gtp binding; guanyl ribonucleotide binding; guanyl nucleotide binding; nucleoside-triphosphatase activity; purine nucleotide binding; pyrophosphatase activity; hydrolase activity, acting on acid anhydrides, in phosphorus-containing anhydrides; binding; nucleotide binding; catalytic activity; hydrolase activity; hydrolase activity, acting on acid anhydrides
Process: regulation of biological process; biological regulation; intracellular signal transduction; small gtpase mediated signal transduction; regulation of cellular process; signal transduction

## References
PMID 14702039, PMID 15489334, PMID 15057823, PMID 15342639, PMID 3045729, PMID 12444546, PMID 17509819, PMID 1900290, PMID 8424780, PMID 15752761, PMID 9312017, PMID 10591105